# 17-(4-Hydroxyphenyl)heptadecanoyl adenylate + Acyl-carrier protein <=> AMP + 17-(4-Hydroxyphenyl)heptadecanoyl-[acp]
KEGG reaction R11923

[Equation]
17-(4-Hydroxyphenyl)heptadecanoyl adenylate + Acyl-carrier protein <=> AMP + 17-(4-Hydroxyphenyl)heptadecanoyl-[acp]

[Compounds]
* AMP (C00020, C10H14N5O7P)
* Acyl-carrier protein (C00229, HSR)
* 17-(4-Hydroxyphenyl)heptadecanoyl adenylate (C21445, C33H50N5O9P)
* 17-(4-Hydroxyphenyl)heptadecanoyl-[acp] (C21506, C23H37O2SR)

[Substrate-product pairs]
* Acyl-carrier protein / 17-(4-Hydroxyphenyl)heptadecanoyl-[acp] (RC00039)
* AMP / 17-(4-Hydroxyphenyl)heptadecanoyl adenylate (RC00070)

[Enzymes]
* 4-hydroxyphenylalkanoate adenylyltransferase FadD29 (EC 6.2.1.51)

[Orthologs]
* 4-hydroxyphenylalkanoate adenylyltransferase (fadD29, K21059)

[Comment]
* the second step of the two-step reaction (see R11922, R11537+R11923)

[Cross-references]
* RHEA: 55727
